Pathway: L-homocysteine biosynthesis
Organism: Pseudomonas putida (strain ATCC 700007 / DSM 6899 / JCM 31910 / BCRC 17059 / LMG 24140 / F1)

Class: Amino-acid biosynthesis

Sub-pathway: L-homocysteine from S-adenosyl-L-homocysteine
Step 1 of 1: Adenosylhomocysteinase, gene ahcY (Pput_4849), UniProt A5WA09, EC 3.13.2.1
  S-adenosyl-L-homocysteine + H2O = L-homocysteine + adenosine [RHEA:21708]
  Cofactors: NAD(+)
  Location: Cytoplasm
  Evidence for the pathway: by sequence model
